NAD(+) biosynthesis in Gloeobacter violaceus (strain ATCC 29082 / PCC 7421)

Class: Cofactor biosynthesis

Sub-pathway: deamido-NAD(+) from nicotinate D-ribonucleotide
Step 1 of 1: Probable nicotinate-nucleotide adenylyltransferase, gene nadD (glr4016), UniProt Q7NE64, EC 2.7.7.18
  nicotinate beta-D-ribonucleotide + ATP + H(+) = deamido-NAD(+) + diphosphate [RHEA:22860]
  Function: Catalyzes the reversible adenylation of nicotinate mononucleotide (NaMN) to nicotinic acid adenine dinucleotide (NaAD).
  Evidence for the pathway: by sequence model
